SPEF1 (sperm flagellar 1)
Signalling relations curated in SPIKE. Organism: Homo sapiens.

- Interacts with: ZBED1 (IP) [PMID 16189514, 16713569]; PLEKHF2 (IP) [PMID 16189514]